# SRD5A3, steroid 5 alpha-reductase 3 (Macaca mulatta)

Lipid-related gene in the LIPID MAPS Proteome Database (LMP014904). Gene ID 696381. UniProt F6R6P8.

Alternate names: probable polyprenol reductase; putative polyprenol reductase;
Map Location: chromosome:5
KEGG pathways: Steroid hormone biosynthesis
GO function: 3-oxo-5-alpha-steroid 4-dehydrogenase activity (IEA); oxidoreductase activity, acting on the CH-CH group of donors, NAD or NADP as acceptor (IEA)
GO process: dolichol-linked oligosaccharide biosynthetic process (IEA); dolichol metabolic process (IEA); polyprenol catabolic process (IEA)
GO component: endoplasmic reticulum (IEA); integral component of membrane (IEA)
Domains: 3-oxo-5-alpha-steroid 4-dehydrogenase, C-terminal